Organism: Homo sapiens

Ligands in cell-cell communication lists:
1. FSTL5 (Follistatin-related protein 5): listed by Cellinker (via LIANA), LIANA consensus, NicheNet v2
2. IL23A (Interleukin-23 subunit alpha): listed by Cellinker (via LIANA), LIANA consensus, NicheNet v2
3. BTNL8 (Butyrophilin-like protein 8): listed by Cellinker (via LIANA), NicheNet v2
4. CA12 (Carbonic anhydrase 12): listed by Cellinker (via LIANA), NicheNet v2
5. FCAR (Immunoglobulin alpha Fc receptor): listed by Cellinker (via LIANA), NicheNet v2
6. LRIT1 (Leucine-rich repeat, immunoglobulin-like domain and transmembrane domain-containing protein 1): listed by Cellinker (via LIANA), NicheNet v2
7. MPZ (Myelin protein P0): listed by Cellinker (via LIANA), NicheNet v2
8. CD300LB (CMRF35-like molecule 7): listed by Cellinker (via LIANA)
9. CD4 (T-cell surface glycoprotein CD4): listed by Cellinker (via LIANA)
10. KIR2DS4 (Killer cell immunoglobulin-like receptor 2DS4): listed by Cellinker (via LIANA)
11. LGALS3BP (Galectin-3-binding protein): listed by ConnectomeDB2025; PMID 25320078
12. MOG (Myelin-oligodendrocyte glycoprotein): listed by Cellinker (via LIANA)
13. PILRA (Paired immunoglobulin-like type 2 receptor alpha): listed by Cellinker (via LIANA)

Receptor: SIGLEC6
Protein name: Sialic acid-binding Ig-like lectin 6